carboxymethylproline synthase
EC 2.3.1.226
Class: Transferases > Acyltransferases > Transferring groups other than aminoacyl groups
Systematic name: malonyl-CoA:(S)-1-pyrroline-5-carboxylate malonyltransferase (cyclizing)
Also called: CarB (ambiguous)

Reaction
  malonyl-CoA + (S)-1-pyrroline-5-carboxylate + H2O = CoA + (2S,5S)-5-carboxymethylproline + CO2

Reactions in KEGG
  Malonyl-CoA + (S)-1-Pyrroline-5-carboxylate + H2O <=> CoA + (2S,5S)-trans-Carboxymethylproline + CO2 (R10485)

Substrates
  malonyl-CoA; (S)-1-pyrroline-5-carboxylate; H2O

Products
  CoA; (2S,5S)-5-carboxymethylproline; CO2

Pathways
  Carbapenem biosynthesis (map00332)
  Metabolic pathways (map01100)
  Biosynthesis of secondary metabolites (map01110)

Comment
  The enzyme is involved in the biosynthesis of the carbapenem beta-lactam antibiotic (5R)-carbapen-2-em-3-carboxylate in the bacterium Pectobacterium carotovorum.

Orthologs
  carboxymethylproline synthase (thnE, K18583)
  carboxymethylproline synthase (cpmB, carB, K18317)

History
  EC 2.3.1.226 created 2013

References
  Sleeman MC and Schofield CJ. Carboxymethylproline synthase (CarB), an unusual carbon-carbon bond-forming enzyme of the crotonase superfamily involved in carbapenem biosynthesis. J Biol Chem 279:6730-6 (2004) PMID:14625287
  Gerratana B et al. Carboxymethylproline synthase from Pectobacterium carotorova: a multifaceted member of the crotonase superfamily. Biochemistry 43:15936-45 (2004) PMID:15595850
  Sorensen JL et al. Synthesis of deuterium labelled L- and D-glutamate semialdehydes and their evaluation as substrates for carboxymethylproline synthase (CarB)--implications for carbapenem biosynthesis. Chem Commun (Camb) 1155-7 (2005) PMID:15726176
  Sleeman MC et al. Structural and mechanistic studies on carboxymethylproline synthase (CarB), a unique member of the crotonase superfamily catalyzing the first step in carbapenem biosynthesis. J Biol Chem 280:34956-65 (2005) PMID:16096274
  Batchelar ET et al. Thioester hydrolysis and C-C bond formation by carboxymethylproline synthase from the crotonase superfamily. Angew Chem Int Ed Engl 47:9322-5 (2008) PMID:18972478
  Hamed RB et al. Stereoselective C-C bond formation catalysed by engineered carboxymethylproline synthases. Nat Chem 3:365-71 (2011) PMID:21505494
